Organism: Oryza sativa

Steps, following the curated links (steps without a link are placed after those that make their inputs):

(1) Formation of 3-ketosphinganine
Inputs: L-Ser [cytosol] + PALM-CoA [cytosol]
Outputs: 3-ketosphinganine [endoplasmic reticulum membrane] + CO2 [cytosol] + CoA-SH [cytosol]
Enzyme or catalyst: SPT [endoplasmic reticulum membrane], serine C-palmitoyltransferase activity (EC 2.3.1.50)
Where:
  L-Ser = L-serine zwitterion
  PALM-CoA = palmitoyl-CoA(4-)
  3-ketosphinganine = 3-dehydrosphinganine
  CoA-SH = coenzyme A(4-)
  SPT = any of SPT (Os11g0516000), SPT (Os01g0928600), SPT (Os02g0806900), SPT (Os03g0252800), SPT (Os10g0189600), SPT (Os01g0928700), SPT (Os01g0928800)

(2) Formation of sphinganine
Inputs: 3-ketosphinganine [endoplasmic reticulum membrane] + NADPH [cytosol]
Outputs: SPA [endoplasmic reticulum membrane] + NADP+ [cytosol]
Enzyme or catalyst: KDSR (Os02g0701900) [endoplasmic reticulum membrane], 3-dehydrosphinganine reductase activity (EC 1.1.1.102)
Where:
  SPA = sphinganine

(3) Formation of SPAP
Inputs: SPA [endoplasmic reticulum membrane] + ATP [cytosol]
Outputs: ADP [cytosol] + SPAP [cytosol]
Enzyme or catalyst: SphK [cytosol], sphingosine kinase activity (EC 2.7.1.91)
Sphinganine kinase (SphK) utilizes sphinganine and ATP as substrates to synthesize Sphinganine-1-phopshate (S1P). SphK is stimulated by the phytohormone abscisic acid in guard cells of Arabidopsis thaliana and S1P is effective in regulating guard cell turgor in leaves (Coursol et al . 2005).
Where:
  SPAP = sphinganine 1-phosphate(1-)
  SphK = any of SphK (Os01g0782200), SphK (Os07g0563000)
Next: step 4

(4) Formation of phosphoethanolamine
Inputs: SPAP
Outputs: HXAL + PETA
Takes place in: cytosol
Enzyme or catalyst: SGPL1 (SPL) [endoplasmic reticulum membrane], sphinganine-1-phosphate aldolase activity (EC 4.1.2.27)
Where:
  HXAL = hexadecanal
  PETA = O-phosphoethanolamine

(5) Formation of dihydroceramide
Inputs: SPA [endoplasmic reticulum membrane] + LCFA-CoA [cytosol]
Outputs: DHCE [endoplasmic reticulum membrane] + CoA-SH [cytosol]
Enzyme or catalyst: SAT [endoplasmic reticulum membrane], sphingosine N-acyltransferase activity (EC 2.3.1.24)
Sphinganine N-acyltransferase catalyze conversion of sphinganine into dihydroceramide
Where:
  LCFA-CoA = long-chain fatty acyl-CoA
  DHCE = dihydroceramide
  SAT = any of SAT (Os03g0264000), SAT (Os02g0581300), SAT (Os02g0728300)
Next: step 8, step 7, step 6

(6) Formation of ceramide 1-phosphate
Inputs: CERA [endoplasmic reticulum membrane] + ATP [cytosol]
Outputs: ADP [cytosol] + C1P [endoplasmic reticulum membrane]
Enzyme or catalyst: CERK [cytosol], ceramide kinase activity (EC 2.7.1.138)
Where:
  CERA = N-acylsphingoid
  C1P = N-acylsphingosine 1-phosphate

(7) Formation of phytoceramide
Inputs: O2 [cytosol] + DHCE [endoplasmic reticulum membrane] + NADPH [cytosol]
Outputs: phytoceramide [endoplasmic reticulum membrane] + H2O + NADP+ [cytosol]
Enzyme or catalyst: FAH [endoplasmic reticulum membrane], fatty acid 2-hydroxylase activity
No catalyst activity is known for this reaction event.
Where:
  FAH = any of FAH (GL1-9), FAH (Os06g0330400), FAH (Os02g0745700), FAH (Os06g0226950), FAH (Os12g0628400), FAH (Os03g0780800)

(8) Formation of CERA
Inputs: DHCE [endoplasmic reticulum membrane] + O2 [cytosol] + NADPH [cytosol]
Outputs: CERA [endoplasmic reticulum membrane] + H2O + NADP+ [cytosol]
Enzyme or catalyst: DES (Os02g0639600) [endoplasmic reticulum membrane], sphingolipid delta-4 desaturase activity (EC 1.14.19.17)

Participating genes (22): CERK, GL1-9, Os01g0782200, Os01g0928600, Os01g0928700, Os01g0928800, Os02g0581300, Os02g0639600, Os02g0701900, Os02g0728300, Os02g0745700, Os02g0806900, Os03g0252800, Os03g0264000, Os03g0780800, Os06g0226950, Os06g0330400, Os07g0563000, Os10g0189600, Os11g0516000, Os12g0628400, SPL

Name of the pathway: Sphingolipid metabolism
Plant Reactome R-OSA-1119325; GO: sphingolipid metabolic process (GO:0006665)

Part of: Fatty acid and lipid metabolism

Sphingolipids compose ∼40% of the lipids of the plasma membrane and are also abundant in other endomembranes. There are three main types of sphingolipids: ceramides, sphingomyelins, and glycosphingolipids. Ceramides are the most simple sphingolipids, composed of only the sphingoid base and a fatty acid. Sphingomyelins are composed of a ceramide bound to a charged head group, usually phosphocholine. Glycosphingolipids are composed of a ceramide with attached mono- or oligosaccharide moieties. Sphingolipid biosynthesis starts in the endoplasmic reticulum (ER). L-serine is condensed with palmitoyl-CoA to generate a sphingoid long-chain base (LCB) that is reduced and then N-acylated to form ceramide. Ceramides are substrates for the production of complexs sphingolipids, including inositol phosphorylceramide (IPC), and glucosylceramide. Functional genomics of sphingolipid metabolism genes show that these molecules have essential functions in plant growth, development, and stress responses (Ishikawa et al., 2016).
Data source: RiceCyc
References, PMID: 11726713, 18978071, 18218968, 19816144, 21666002, 21421810, 25806037, 14572652, 14563678, 11297741, 19001565, 18557834, 23025549, 17194770, 27454201, 27990147, 25113543